Organism: Homo sapiens
Source: scConnect, family

Members (7):
- AGER, FCAR, FCGR3A, FCMR, MALT1, PVR, TIGIT

Category: Immunoglobulin like domain containing proteins